MNXR201685: reaction in the MetaNetX namespace

Reaction: glutarate (MNXM1021) [side 1] + 17beta-estradiol 17-O-(beta-D-glucuronate) (MNXM1107146) [side 2] = glutarate (MNXM1021) [side 2] + 17beta-estradiol 17-O-(beta-D-glucuronate) (MNXM1107146) [side 1]
Mass and charge balanced. Transport between compartments.
Compounds:
- glutarate (MNXM1021; chebi:30921), C5H6O4, charge -2, SMILES O=C([O-])CCCC(=O)[O-]
- 17beta-estradiol 17-O-(beta-D-glucuronate) (MNXM1107146; chebi:82961), C24H31O8, charge -1, SMILES C[C@]12CC[C@@H]3C4=C(C=C(O)C=C4)CC[C@H]3[C@@H]1CC[C@@H]2O[C@@H]1O[C@H](C(=O)[O-])[C@@H](O)[C@H](O)[C@H]1O

The same reaction in each source database:
- Rhea 72155: 17beta-estradiol 17-O-(beta-D-glucuronate)(out) + glutarate(in) = 17beta-estradiol 17-O-(beta-D-glucuronate)(in) + glutarate(out)
